Organism: Homo sapiens

Regulation collected from pathway and interaction resources:
AR (Androgen receptor) induces transcription of [this gene product] [TRRUST, DoRothEA confidence D; PMID 11223178]
ERG (Transcriptional regulator ERG) induces transcription of [this gene product] [ExTRI, NTNU.Curated, TRRUST, DoRothEA confidence D; PMID 21814574]
POU2F1 (POU domain, class 2, transcription factor 1) induces transcription of [this gene product] [ExTRI, NTNU.Curated; PMID 8887646]
POU2F2 (POU domain, class 2, transcription factor 2) induces transcription of [this gene product] [ExTRI, NTNU.Curated; PMID 8887646]

Intercellular roles and location: ecm, intracellular, ion channel, ligand, secreted, transporter

Target: CRISP3
Identifier: P54108
Protein name: Cysteine-rich secretory protein 3